Respiratory nitrate reductase 2 alpha chain (narZ, b1468, UniProt P19319)

Organism: Escherichia coli K-12 MG1655
EC: 1.7.5.1
Location: Cell membrane; Peripheral membrane protein
General function: Involved in oxidoreductase activity
Specific function: The alpha chain is the actual site of nitrate reduction

Reactions:
Nitrite + Acceptor + Water <=> Nitrate + Reduced acceptor
2 Ferricytochrome c + Nitrite + Water <=> Nitrate + 2 Ferrocytochrome c + 2 Hydrogen ion
Nitrate + cytochrome c nitrite reductase <=> Nitrite + cytochrome c nitrite reductase + Water
Selenate + 2 Hydrogen ion + 2 Electron => Selenite + Water
Nitrate + 2 Hydrogen ion + a menaquinol => Nitrite + Water + a menaquinone
2 Hydrogen ion + Menaquinol 8 + Nitrate => Water + Menaquinone 8 + Nitrite + 2 Hydrogen ion

Pathways:
Microbial metabolism in diverse environments (ec01120); Nitrogen metabolism (ec00910)

Metabolites:
Ferricytochrome c; Ferrocytochrome c; Hydrogen ion; Menaquinol 8; Nitrate; Nitrite; Selenate; Selenite; Ubiquinol-8; Ubiquinone-8; Water

Gene Ontology:
Component: macromolecular complex; nitrate reductase complex; protein complex
Function: binding; catalytic activity; cation binding; electron carrier activity; ion binding; metal ion binding; molybdenum ion binding; nitrate reductase activity; oxidoreductase activity; oxidoreductase activity, acting on other nitrogenous compounds as donors; transition metal ion binding
Process: metabolic process; nitrate metabolic process; nitrogen compound metabolic process; oxidation reduction

References:
PMID 9097039, PMID 2233673, PMID 9278503, PMID 16738553